PdxR2(2) regulon
Janibacter sp. HTCC2649, RegPrecise 3

Biological process: Pyridoxine/pyridoxal homeostasis
Effector: New effector
Regulator family: GntR/MocR
Regulator locus tag: JNB_19088
Regulog: PdxR2(2) - Micrococcineae
Regulator type: Transcription factor
Size: 1 genes in 1 operons
Method: comparative genomics reconstruction; positions are relative to the first gene's start codon

Regulated operons:
Operon pdxO
  Site: ACTGGTCCTG-(13)-AGTGGTTCTT-(4)-ATGGTCCACT at -66 (score 13)
  pdxO (JNB_19093): Pyridoxamine 5'-phosphate oxidase-related, FMN-binding
